Rotenone (part 3 of 7)
Homo sapiens, Comparative Toxicogenomics Database, MeSH D012402

- 1,3-dihydro-1-(1-((4-(6-phenyl-1H-imidazo(4,5-g)quinoxalin-7-yl)phenyl)methyl)-4-piperidinyl)-2H-benzimidazol-2-one inhibits the reaction [Bibenzyls inhibits the reaction [Rotenone results in decreased phosphorylation of GSK3B protein]] (PMID 28245986)
- Bibenzyls inhibits the reaction [Rotenone results in decreased phosphorylation of GSK3B protein] (PMID 28245986)
- PARK7 protein affects the reaction [Bibenzyls inhibits the reaction [Rotenone results in decreased phosphorylation of GSK3B protein]] (PMID 28245986)
- [PSME4 protein affects the susceptibility to Rotenone] which results in decreased expression of H2AX protein modified form (PMID 32368861)
- Rotenone inhibits the reaction [nickel chloride results in increased expression of HIF1A protein] (PMID 22648416)
- Rotenone inhibits the reaction [Oxygen deficiency results in decreased degradation of HIF1A protein] (PMID 12376345)
- Rotenone inhibits the reaction [Oxygen deficiency results in increased activity of HIF1A protein] (PMID 19091749, 19542490)
- Rotenone inhibits the reaction [Oxygen deficiency results in increased expression of HIF1A protein] (PMID 12062197, 19091749, 23144690)
- [7-ketocholesterol co-treated with Rotenone] results in decreased expression of HMGCR mRNA (PMID 23454145)
- [Stigmasterol co-treated with Rotenone] results in decreased expression of HMGCR mRNA (PMID 23454145)
- Resveratrol inhibits the reaction [Rotenone results in decreased expression of HMOX1 protein] (PMID 24451142)
- [Rotenone co-treated with Bibenzyls] results in increased expression of HMOX1 protein (PMID 28245986)
- Rotenone inhibits the reaction [Ammonium Chloride results in increased expression of HMOX1 protein] (PMID 27867098)
- Rotenone inhibits the reaction [Cadmium Chloride results in increased expression of HMOX1 protein] (PMID 22659318)
- Rotenone inhibits the reaction [Ritonavir results in increased expression of HMOX1 protein] (PMID 26968795)
- [Rotenone results in decreased expression of HNRNPH1 protein] which affects the splicing of NDUFB11 mRNA (PMID 23246602)
- [PSME4 protein affects the susceptibility to Rotenone] which results in increased expression of HRK mRNA (PMID 32368861)
- MIR384 mRNA promotes the reaction [Rotenone results in decreased expression of HSPA5 mRNA] (PMID 26864693)
- Acetylcysteine inhibits the reaction [Rotenone results in increased expression of HSPD1 mRNA] (PMID 32092105)
- [PSME4 protein affects the susceptibility to Rotenone] which results in decreased expression of HSPD1 mRNA (PMID 32368861)
- Rotenone inhibits the reaction [N-caproylsphingosine results in increased expression of ICAM1 mRNA] (PMID 12952965)
- Rotenone inhibits the reaction [IFNG protein affects the localization of STAT1 protein] (PMID 15748169)
- Rotenone inhibits the reaction [IFNG protein results in increased phosphorylation of and results in increased activity of STAT1 protein] (PMID 15748169)
- Rotenone inhibits the reaction [IGF1 protein results in increased activity of ODC1 protein] (PMID 9834970)
- Rotenone promotes the reaction [[Acrolein co-treated with Lipopolysaccharides] results in increased cleavage of IL18 protein] (PMID 30205151)
- Rotenone promotes the reaction [[Acrolein co-treated with Lipopolysaccharides] results in increased expression of IL18 protein] (PMID 30205151)
- baicalin inhibits the reaction [Rotenone results in increased expression of IL1B protein] (PMID 36446982)
- Chloroquine inhibits the reaction [Rifampin inhibits the reaction [Rotenone results in increased expression of IL1B mRNA]] (PMID 31648047)
- [lipopolysaccharide, Escherichia coli O111 B4 co-treated with Rotenone] results in increased expression of IL1B mRNA (PMID 30927257)
- [lipopolysaccharide, Escherichia coli O111 B4 co-treated with Rotenone] results in increased expression of IL1B protein (PMID 30927257)
- MIR22 mRNA inhibits the reaction [[lipopolysaccharide, Escherichia coli O111 B4 co-treated with Rotenone] results in increased expression of IL1B protein] (PMID 30927257)
- Rifampin inhibits the reaction [Rotenone results in increased expression of IL1B mRNA] (PMID 31648047)
- Rotenone promotes the reaction [[Acrolein co-treated with Lipopolysaccharides] results in increased expression of IL1B protein] (PMID 30205151)
- Chloroquine inhibits the reaction [Rifampin inhibits the reaction [Rotenone results in increased expression of IL6 mRNA]] (PMID 31648047)
- Rifampin inhibits the reaction [Rotenone results in increased expression of IL6 mRNA] (PMID 31648047)
- Rotenone inhibits the reaction [Oxygen deficiency results in increased expression of IL6 mRNA] (PMID 11950692)
- Rotenone inhibits the reaction [Oxygen deficiency results in increased expression of IL6 protein] (PMID 11950692)
- Rotenone inhibits the reaction [Particulate Matter results in increased expression of IL6 mRNA] (PMID 28724416)
- kaempferol inhibits the reaction [Rotenone results in increased phosphorylation of JUN protein] (PMID 20594614)
- PSME4 protein promotes the reaction [Rotenone results in increased expression of JUN protein] (PMID 32368861)
- ropinirole inhibits the reaction [Rotenone results in increased phosphorylation of JUN protein] (PMID 18242171)
- Rotenone results in increased phosphorylation of and results in increased activity of JUN protein (PMID 14976342)
- Rotenone inhibits the reaction [Acrolein results in increased expression of KCNA5 mRNA] (PMID 22928487)
- Rotenone inhibits the reaction [Acrolein results in increased expression of KCNA5 protein] (PMID 22928487)
- PARK7 protein inhibits the reaction [Rotenone results in increased expression of LAMP2 protein alternative form] (PMID 29649621)
- Rotenone inhibits the reaction [LEP protein results in increased chemical synthesis of Reactive Oxygen Species] (PMID 11342529)
- LRRK2 gene polymorphism results in increased susceptibility to Rotenone (PMID 19741132)
- LRRK2 protein results in decreased susceptibility to Rotenone (PMID 19625511, 20067578)
- LRRK2 protein results in increased susceptibility to Rotenone (PMID 19692353)
- PMK-1 protein affects the reaction [LRRK2 protein results in decreased susceptibility to Rotenone] (PMID 20067578)
- PRKN protein inhibits the reaction [LRRK2 gene polymorphism results in increased susceptibility to Rotenone] (PMID 19741132)
- SEK-1 protein affects the reaction [LRRK2 protein results in decreased susceptibility to Rotenone] (PMID 20067578)
- 4,5,6,7-tetrabromobenzotriazole inhibits the reaction [Rotenone results in increased lipidation of MAP1LC3B protein] (PMID 37156403)
- Decitabine inhibits the reaction [Rotenone results in increased lipidation of and results in increased cleavage of MAP1LC3B protein] (PMID 30673822)
- PGAM5 protein affects the reaction [Rotenone results in increased lipidation of MAP1LC3B protein] (PMID 37156403)
- Rifampin inhibits the reaction [Rotenone results in increased lipidation of MAP1LC3B protein] (PMID 31648047)
- Rotenone affects the lipidation of and affects the cleavage of MAP1LC3B protein (PMID 30673822)
- [Rotenone co-treated with bafilomycin B1] results in increased lipidation of and results in increased cleavage of MAP1LC3B protein (PMID 30673822)
- Rotenone inhibits the reaction [[4-(5-benzo(1,3)dioxol-5-yl-4-pyridin-2-yl-1H-imidazol-2-yl)benzamide co-treated with LDN 193189] results in increased expression of MAP2 mRNA] (PMID 32949729)
- Ranitidine inhibits the reaction [Rotenone results in increased phosphorylation of MAPK1 protein] (PMID 19723537)
- [Rotenone co-treated with PQQ Cofactor] results in increased phosphorylation of MAPK1 protein (PMID 24755484)
- Rotenone inhibits the reaction [Aldosterone results in increased phosphorylation of and results in increased activity of MAPK1 protein] (PMID 17596522)
- Rotenone results in decreased phosphorylation of and results in decreased activity of MAPK1 protein (PMID 19777565)
- [PSME4 protein affects the susceptibility to Rotenone] which results in decreased expression of MAPK10 mRNA (PMID 32368861)
- Rotenone inhibits the reaction [Hydrogen Peroxide results in increased phosphorylation of MAPK14 protein] (PMID 15650392)
- Rotenone results in increased phosphorylation of and results in increased activity of MAPK14 protein (PMID 14976342)
- Ranitidine inhibits the reaction [Rotenone results in increased phosphorylation of MAPK3 protein] (PMID 19723537)
- [Rotenone co-treated with PQQ Cofactor] results in increased phosphorylation of MAPK3 protein (PMID 24755484)
- Rotenone inhibits the reaction [Aldosterone results in increased phosphorylation of and results in increased activity of MAPK3 protein] (PMID 17596522)
- Rotenone results in decreased phosphorylation of and results in decreased activity of MAPK3 protein (PMID 19777565)
- Chloroquine inhibits the reaction [Rifampin inhibits the reaction [Rotenone results in increased phosphorylation of MAPK8 protein]] (PMID 31648047)
- Chloroquine promotes the reaction [Rotenone results in increased phosphorylation of MAPK8 protein] (PMID 31648047)
- Rifampin inhibits the reaction [Rotenone results in increased phosphorylation of MAPK8 protein] (PMID 31648047)
- Rotenone results in increased phosphorylation of and results in increased activity of MAPK8 protein (PMID 14976342)
- SLC2A1 protein inhibits the reaction [Rotenone results in increased activity of MAPK8 protein] (PMID 10780954)
- PSME4 protein promotes the reaction [Rotenone results in increased expression of MAPK8IP1 mRNA] (PMID 32368861)
- PSME4 protein promotes the reaction [Rotenone results in increased expression of MAPK9 mRNA] (PMID 32368861)
- polydatin inhibits the reaction [Rotenone results in increased expression of MFN2 protein] (PMID 31926197)
- PQQ Cofactor inhibits the reaction [Rotenone affects the localization of MFN2 protein] (PMID 30240821)
- PQQ Cofactor inhibits the reaction [Rotenone results in decreased expression of MFN2 mRNA] (PMID 30240821)
- Rotenone results in decreased expression of and affects the localization of MFN2 protein (PMID 28940366)
- [lipopolysaccharide, Escherichia coli O111 B4 co-treated with Rotenone] results in decreased expression of MIR22 mRNA (PMID 30927257)
- MIR22 mRNA inhibits the reaction [[lipopolysaccharide, Escherichia coli O111 B4 co-treated with Rotenone] results in increased expression of NLRP3 protein] (PMID 30927257)
- [lipopolysaccharide, Escherichia coli O111 B4 co-treated with Rotenone] results in decreased expression of MIR223 mRNA (PMID 30927257)
- [lipopolysaccharide, Escherichia coli O111 B4 co-treated with Rotenone] results in decreased expression of MIR365A mRNA (PMID 30927257)
- MIR384 mRNA promotes the reaction [Rotenone results in increased expression of XBP1 protein] (PMID 26864693)
- MIR384 mRNA results in increased susceptibility to Rotenone (PMID 26864693)
- [lipopolysaccharide, Escherichia coli O111 B4 co-treated with Rotenone] results in decreased expression of MIR4286 mRNA (PMID 30927257)
- [Rotenone results in increased abundance of Reactive Oxygen Species] which results in increased activity of MMP2 protein (PMID 11929863)
- Rotenone inhibits the reaction [Tetradecanoylphorbol Acetate results in increased expression of MSR1 mRNA] (PMID 9614211)
- MT2A protein inhibits the reaction [Rotenone results in increased abundance of Reactive Oxygen Species] (PMID 16402917)
- geraniol inhibits the reaction [Rotenone results in increased phosphorylation of MTOR protein] (PMID 30141137)
- PHLPP1 protein affects the reaction [Rotenone results in decreased phosphorylation of MTOR protein] (PMID 34182063)
- polydatin inhibits the reaction [Rotenone results in increased phosphorylation of MTOR protein] (PMID 31926197)
- Rotenone inhibits the reaction [MZF1 protein binds to RBM3 promoter] (PMID 34602532)
- Rotenone inhibits the reaction [[4-(5-benzo(1,3)dioxol-5-yl-4-pyridin-2-yl-1H-imidazol-2-yl)benzamide co-treated with LDN 193189] results in decreased expression of NANOG mRNA] (PMID 32949729)
- ND1 gene mutant form results in decreased susceptibility to Rotenone (PMID 29991444)
- ND6 gene mutant form results in decreased susceptibility to Rotenone (PMID 15248896)
- 2-(2-amino-3-methoxyphenyl)-4H-1-benzopyran-4-one inhibits the reaction [PQQ Cofactor inhibits the reaction [Rotenone results in decreased expression of NDUFS1 mRNA]] (PMID 24755484)
- PQQ Cofactor inhibits the reaction [Rotenone results in decreased expression of NDUFS1 mRNA] (PMID 24755484)
- PARK7 protein inhibits the reaction [Rotenone results in decreased expression of NDUFS3 protein] (PMID 29649621)
- 2-(2-amino-3-methoxyphenyl)-4H-1-benzopyran-4-one inhibits the reaction [PQQ Cofactor inhibits the reaction [Rotenone results in decreased expression of NDUFS4 mRNA]] (PMID 24755484)
- PQQ Cofactor inhibits the reaction [Rotenone results in decreased expression of NDUFS4 mRNA] (PMID 24755484)
- Rotenone inhibits the reaction [Sodium Chloride results in increased activity of NFAT5 protein] (PMID 16303854)
- Rotenone inhibits the reaction [TNFSF11 protein results in increased expression of NFATC1 mRNA] (PMID 19900598)
- Rotenone inhibits the reaction [TNFSF11 protein results in increased expression of NFATC1 protein] (PMID 19900598)
- NFE2L1 protein affects the reaction [Rotenone results in increased expression of PSMA2 mRNA] (PMID 27345029)
- NFE2L1 protein affects the reaction [Rotenone results in increased expression of PSMB6 mRNA] (PMID 27345029)
- Rotenone promotes the reaction [NFE2L1 protein binds to PSMA3 promoter] (PMID 27345029)
- Rotenone promotes the reaction [NFE2L1 protein binds to PSMB6 promoter] (PMID 27345029)
- Rotenone results in increased expression of and affects the localization of NFE2L1 protein (PMID 27345029)
- 1,3-dihydro-1-(1-((4-(6-phenyl-1H-imidazo(4,5-g)quinoxalin-7-yl)phenyl)methyl)-4-piperidinyl)-2H-benzimidazol-2-one affects the reaction [Bibenzyls promotes the reaction [Rotenone affects the localization of NFE2L2 protein]] (PMID 28245986)
- Bibenzyls promotes the reaction [Rotenone affects the localization of NFE2L2 protein] (PMID 28245986)
- NFE2L2 protein results in decreased susceptibility to Rotenone (PMID 17360324)
- PARK7 protein affects the reaction [Bibenzyls promotes the reaction [Rotenone affects the localization of NFE2L2 protein]] (PMID 28245986)
- [Rosiglitazone co-treated with Rotenone] results in increased expression of NFE2L2 protein (PMID 24374061)
- [Rotenone co-treated with Bibenzyls] results in increased expression of NFE2L2 protein (PMID 28245986)
- Rotenone inhibits the reaction [Oxygen deficiency promotes the reaction [RELA protein binds to NFKB1 protein]] (PMID 11950692)
- Rotenone inhibits the reaction [TNF protein results in increased expression of NFKBIA mRNA] (PMID 24316229)
- [lipopolysaccharide, Escherichia coli O111 B4 co-treated with Rotenone] results in increased expression of NLRP3 mRNA (PMID 30927257)
- [lipopolysaccharide, Escherichia coli O111 B4 co-treated with Rotenone] results in increased expression of NLRP3 protein (PMID 30927257)
- Rotenone promotes the reaction [[Acrolein co-treated with Lipopolysaccharides] results in increased expression of NLRP3 protein] (PMID 30205151)
- PARK7 protein inhibits the reaction [Rotenone results in increased expression of NOS2 protein] (PMID 29649621)
- NOS3 protein affects the susceptibility to Rotenone (PMID 34642769)
- Rotenone inhibits the reaction [Equol results in increased phosphorylation of and results in increased activity of NOS3 protein] (PMID 21300668)
- [Stigmasterol co-treated with Rotenone] results in increased expression of NPC1L1 mRNA (PMID 23454145)
- Rotenone inhibits the reaction [Oxygen deficiency results in increased secretion of NPPB protein] (PMID 19542490)
- [Rosiglitazone co-treated with Rotenone] results in increased expression of NQO1 protein (PMID 24374061)
- Rotenone inhibits the reaction [Chenodeoxycholic Acid results in increased activity of NR1H4 protein] (PMID 30818834)
- Rotenone inhibits the reaction [torcetrapib results in increased expression of NR3C1 mRNA] (PMID 25617244)
- Rotenone inhibits the reaction [torcetrapib results in increased expression of NR3C2 mRNA] (PMID 25617244)
- echinacoside inhibits the reaction [Rotenone results in decreased phosphorylation of NTRK1 protein] (PMID 23189969)
- staurosporine aglycone inhibits the reaction [echinacoside inhibits the reaction [Rotenone results in decreased phosphorylation of NTRK1 protein]] (PMID 23189969)
- echinacoside inhibits the reaction [Rotenone results in decreased phosphorylation of NTRK2 protein] (PMID 23189969)
- staurosporine aglycone inhibits the reaction [echinacoside inhibits the reaction [Rotenone results in decreased phosphorylation of NTRK2 protein]] (PMID 23189969)
- Rotenone inhibits the reaction [Particulate Matter results in decreased expression of OCLN protein] (PMID 28724416)
- Rotenone inhibits the reaction [Estradiol results in increased activity of ODC1 protein] (PMID 9834970)
- Rotenone inhibits the reaction [Tetradecanoylphorbol Acetate results in increased activity of ODC1 protein] (PMID 9834970)
- Rotenone inhibits the reaction [TNFSF11 protein results in increased expression of OSCAR mRNA] (PMID 19900598)
- Rotenone affects the reaction [[4-(5-benzo(1,3)dioxol-5-yl-4-pyridin-2-yl-1H-imidazol-2-yl)benzamide co-treated with LDN 193189] results in increased expression of OTX2 mRNA] (PMID 32949729)
- 4-phenylbutyric acid inhibits the reaction [Rotenone results in increased expression of PARK7 protein] (PMID 17459145)
- Acetylcysteine inhibits the reaction [Rotenone results in increased expression of PARK7 protein] (PMID 18377993)
- alpha-Tocopherol inhibits the reaction [Rotenone affects the localization of PARK7 protein] (PMID 16439141)
- Bibenzyls inhibits the reaction [Rotenone results in decreased expression of PARK7 protein] (PMID 28245986)
- PARK7 protein affects the susceptibility to Rotenone (PMID 20940149, 26739068)
- PARK7 protein inhibits the reaction [Rotenone results in increased expression of and results in increased phosphorylation of SNCA protein] (PMID 29649621)
- PARK7 protein results in decreased susceptibility to Rotenone (PMID 18331584, 18377993, 28348719)
- polydatin inhibits the reaction [Rotenone results in increased expression of PARK7 protein] (PMID 31926197)
- 3-methyladenine inhibits the reaction [Resveratrol inhibits the reaction [Rotenone results in increased cleavage of PARP1 protein]] (PMID 21778691)
- aspartyl-glutamyl-valyl-aspartal inhibits the reaction [Rotenone results in increased cleavage of PARP1 protein] (PMID 14976342)
- [PSME4 protein affects the susceptibility to Rotenone] which results in decreased expression of PARP1 protein modified form (PMID 32368861)
- pyrazolanthrone inhibits the reaction [Rotenone results in increased cleavage of PARP1 protein] (PMID 19777565)
- Ranitidine inhibits the reaction [Rotenone results in increased cleavage of PARP1 protein] (PMID 19723537)
- Resveratrol inhibits the reaction [Rotenone results in increased cleavage of PARP1 protein] (PMID 21778691)
- Rotenone inhibits the reaction [evodiamine results in increased cleavage of PARP1 protein] (PMID 34808100)
- SB 203580 inhibits the reaction [Rotenone results in increased cleavage of PARP1 protein] (PMID 19777565)
- Sirolimus inhibits the reaction [Rotenone results in increased cleavage of PARP1 protein] (PMID 19682553)
- Tranexamic Acid inhibits the reaction [Rotenone results in increased cleavage of PARP1 protein] (PMID 19539006)
- Rotenone inhibits the reaction [[4-(5-benzo(1,3)dioxol-5-yl-4-pyridin-2-yl-1H-imidazol-2-yl)benzamide co-treated with LDN 193189] results in increased expression of PAX6 mRNA] (PMID 32949729)
- [Rotenone co-treated with Thenoyltrifluoroacetone] inhibits the reaction [Oxygen deficiency results in increased expression of PDK1 mRNA] (PMID 17671207)
- PGAM5 protein affects the reaction [Rotenone results in increased expression of PINK1 protein] (PMID 37156403)
- PGAM5 protein affects the reaction [Rotenone results in increased expression of PRKN protein] (PMID 37156403)
- Rotenone binds to and results in decreased activity of PGR protein (PMID 25752796)
- Rotenone inhibits the reaction [Promegestone results in increased activity of PGR protein] (PMID 30818834)
- 4,5,6,7-tetrabromobenzotriazole inhibits the reaction [Rotenone results in increased expression of PINK1 protein] (PMID 37156403)
- PINK1 protein affects the susceptibility to Rotenone (PMID 16226715, 20940149)
- PINK1 protein results in decreased susceptibility to Rotenone (PMID 19492085)
- Rotenone promotes the reaction [PRKN protein binds to PINK1 protein] (PMID 32001317)
- Rotenone inhibits the reaction [[4-(5-benzo(1,3)dioxol-5-yl-4-pyridin-2-yl-1H-imidazol-2-yl)benzamide co-treated with LDN 193189] results in decreased expression of POU5F1 mRNA] (PMID 32949729)
- [Rosiglitazone co-treated with Rotenone] results in increased expression of PPARG protein (PMID 24374061)
- Rotenone inhibits the reaction [Rosiglitazone results in increased activity of PPARG protein] (PMID 30818834)
- dorsomorphin inhibits the reaction [PQQ Cofactor inhibits the reaction [Rotenone results in decreased expression of PPARGC1A protein]] (PMID 32860006)
- PQQ Cofactor inhibits the reaction [Rotenone results in decreased expression of PPARGC1A mRNA] (PMID 30240821)
- PQQ Cofactor inhibits the reaction [Rotenone results in decreased expression of PPARGC1A protein] (PMID 30240821, 32860006)
- [Rosiglitazone co-treated with Rotenone] results in increased expression of PPARGC1A protein (PMID 24374061)
- geraniol inhibits the reaction [Rotenone results in increased expression of PRKAA1 protein] (PMID 30141137)
- 4,5,6,7-tetrabromobenzotriazole inhibits the reaction [Rotenone results in increased expression of PRKN protein] (PMID 37156403)
- PRKN gene mutant form results in increased susceptibility to Rotenone (PMID 17687034)
- PRKN protein affects the susceptibility to Rotenone (PMID 20940149)
- PRKN protein results in decreased susceptibility to Rotenone (PMID 17687034, 19741132)
- Rotenone results in increased phosphorylation of and affects the localization of PRKN protein (PMID 32001317)
- Ascorbic Acid inhibits the reaction [Rotenone results in increased expression of PSMB6 mRNA] (PMID 27345029)
- PSME4 protein affects the susceptibility to Rotenone (PMID 32368861)
- [PSME4 protein affects the susceptibility to Rotenone] which results in decreased expression of TP53 mRNA (PMID 32368861)
- PSME4 protein promotes the reaction [Rotenone results in decreased expression of UQCRHL protein] (PMID 32368861)
- [lipopolysaccharide, Escherichia coli O111 B4 co-treated with Rotenone] results in increased expression of PYCARD mRNA (PMID 30927257)
- [Rosiglitazone co-treated with Rotenone] results in increased expression of SDHA protein (PMID 24374061)
- polydatin inhibits the reaction [Rotenone results in decreased expression of SIRT1 protein] (PMID 31926197)
- Resveratrol inhibits the reaction [Rotenone promotes the reaction [TP53 protein modified form binds to SIRT1 protein]] (PMID 25991017)
- Resveratrol inhibits the reaction [Rotenone results in decreased expression of SIRT1 mRNA] (PMID 25991017)
- Resveratrol inhibits the reaction [Rotenone results in decreased expression of SIRT1 protein] (PMID 25991017)
- Rotenone promotes the reaction [TP53 protein modified form binds to SIRT1 protein] (PMID 25991017)
- SIRT3 protein inhibits the reaction [Rotenone results in increased expression of SNCA protein] (PMID 27053302)
- pyrazolanthrone inhibits the reaction [Rotenone results in decreased activity of SLC18A2 protein] (PMID 25496994)
- Rotenone inhibits the reaction [Oxygen deficiency results in increased expression of SLC2A1 mRNA] (PMID 19091749)
- SLC2A1 protein results in decreased susceptibility to Rotenone (PMID 10780954)
- Rotenone inhibits the reaction [Sodium Chloride results in increased expression of SLC6A12 mRNA] (PMID 16303854)
- SLC6A3 protein results in increased susceptibility to Rotenone (PMID 18206288)
- Rotenone inhibits the reaction [Aldosterone results in increased expression of SNAI1 mRNA] (PMID 17596522)
- [1-((5-chloro-1H-indol-2-yl)carbonyl)-4-methylpiperazine co-treated with Rotenone] results in increased expression of SNCA protein (PMID 30408497)
- 3-Hydroxybutyric Acid inhibits the reaction [SNCA protein results in increased susceptibility to Rotenone] (PMID 16239214)
- 3-Hydroxybutyric Acid promotes the reaction [ursodoxicoltaurine inhibits the reaction [SNCA protein results in increased susceptibility to Rotenone]] (PMID 16239214)
- 3-methyladenine inhibits the reaction [Rotenone results in decreased expression of SNCA mRNA] (PMID 27133439)
- 3-methyladenine inhibits the reaction [Rotenone results in decreased expression of SNCA protein] (PMID 27133439)
- [Acetylcarnitine co-treated with Thioctic Acid] inhibits the reaction [Rotenone results in increased expression of SNCA protein] (PMID 20414966)
- Acetylcarnitine inhibits the reaction [Rotenone results in increased expression of SNCA protein] (PMID 20414966)
- alpha-Tocopherol inhibits the reaction [Rotenone results in increased expression of SNCA protein] (PMID 16439141)
- geraniol inhibits the reaction [Rotenone results in increased expression of SNCA protein] (PMID 30141137)
- Probucol inhibits the reaction [SNCA protein results in increased susceptibility to Rotenone] (PMID 16239214)
- Rotenone promotes the reaction [SNCA protein binds to SNCA protein] (PMID 23244436)
- Rotenone promotes the reaction [SNCA protein binds to YWHAB protein] (PMID 15280438)
- SNCA gene mutant form results in increased susceptibility to Rotenone (PMID 24290359)
- SNCA protein affects the susceptibility to Rotenone (PMID 22319455, 27585560)
- SNCA protein mutant form results in increased susceptibility to Rotenone (PMID 23153578)
- SNCA protein results in decreased susceptibility to Rotenone (PMID 16239214, 17041725)
- SNCA protein results in increased susceptibility to Rotenone (PMID 12151787, 18514418, 26963176)
- [Staurosporine co-treated with Rotenone] promotes the reaction [SNCA protein binds to SNCA protein] (PMID 19114014)
- Thioctic Acid inhibits the reaction [Rotenone results in increased expression of SNCA protein] (PMID 20414966)
- TRAP1 protein inhibits the reaction [SNCA protein affects the susceptibility to Rotenone] (PMID 22319455)
- ursodoxicoltaurine inhibits the reaction [SNCA protein results in increased susceptibility to Rotenone] (PMID 16239214)
- Acetylcysteine inhibits the reaction [Rotenone results in increased expression of SOD1 mRNA] (PMID 32092105)
- Acetylcysteine inhibits the reaction [Rotenone results in increased expression of SOD1 protein] (PMID 32092105)
- geraniol inhibits the reaction [Rotenone results in decreased activity of SOD1 protein] (PMID 30141137)
- [Rosiglitazone co-treated with Rotenone] results in increased expression of SOD1 protein (PMID 24374061)
- Acetylcysteine inhibits the reaction [Rotenone results in increased expression of and results in increased activity of SOD2 protein] (PMID 15904944)
- Acetylcysteine inhibits the reaction [Rotenone results in increased expression of SOD2 mRNA] (PMID 32092105)
- Acetylcysteine inhibits the reaction [Rotenone results in increased expression of SOD2 protein] (PMID 32092105)
- fraxetin inhibits the reaction [Rotenone results in increased expression of and results in increased activity of SOD2 protein] (PMID 15904944)
- geraniol inhibits the reaction [Rotenone results in decreased activity of SOD2 protein] (PMID 30141137)
- [Rotenone results in increased abundance of Superoxides] which results in increased expression of SOD2 protein (PMID 16179351)
- Rotenone results in increased expression of and results in increased activity of SOD2 protein (PMID 15904944)
- SOD2 protein results in decreased susceptibility to Rotenone (PMID 18032788)
- bafilomycin A inhibits the reaction [Resveratrol inhibits the reaction [Rotenone results in increased expression of SQSTM1 protein]] (PMID 24451142)
- geraniol inhibits the reaction [Rotenone results in decreased expression of SQSTM1 protein] (PMID 30141137)
- polydatin promotes the reaction [Rotenone results in decreased expression of SQSTM1 protein] (PMID 31926197)
